tamAB-ytfP
Escherichia coli K-12 MG1655, RegulonDB 14.5

Location: 4442382-4448235, forward strand
Promoter sequences: the transcription start is the capital letter

Genes in order:
1. tamA (b4220): translocation and assembly module subunit TamA
2. tamB (b4221): translocation and assembly module subunit TamB
3. ytfP (b4222): γ-glutamylamine cyclotransferase family protein YtfP

Transcription units:
- tamA, tamB, ytfP. Weak evidence, PMID 31964733.
